# 4-Hydroxymandelate
KEGG compound C11527
Also called: 4-Hydroxymandelic acid

## Properties
* Formula: C8H8O4
* Exact mass: 168.0423
* Mol weight: 168.15

## Reactions
* 3-(4-Hydroxyphenyl)pyruvate + Oxygen <=> 4-Hydroxymandelate + CO2 (R05778, EC 1.13.11.46)

## Comment
* (R)-4-Hydroxymandelate
* (S)-4-Hydroxymandelate

## Cross-references
* CAS: 1198-84-1
* PubChem: 13695
* ChEBI: 16388
* J-GLOBAL: J100.348H
